Organism: Shewanella baltica (strain OS195)

Member: Cyclic pyranopterin monophosphate synthase, gene moaC (Sbal195_0286), UniProt A9KX72, EC 4.6.1.17
  (8S)-3',8-cyclo-7,8-dihydroguanosine 5'-triphosphate = cyclic pyranopterin phosphate + diphosphate [RHEA:49580]
  Evidence for the pathway: by sequence model

Pathway: molybdopterin biosynthesis (cofactor biosynthesis) in Shewanella baltica (strain OS195).
